Possible Homo sapiens genes, matched automatically to the figure's text: DDAH2, DDAH1, NOS2, NOS1, NOS3, ARG1, ARG2, ASL

Caption: Simplified scheme of the L-arginine/nitric oxide (NO) pathway. Pathway metabolites analyzed in the current study are written in bold script. Key pathway enzymes are written in grey italics. The inhibitory effect is marked in red dashed lines. PRMT: Arginine N-methyltransferase; CATs: Cationic amino acid transporters; DDAH: Dimethylarginine dimethylaminohydrolase; DMA: Dimethylamine; ADMA: Asymmetric dimethylarginine; SDMA: Symmetric dimethylarginine; NOS: Nitric oxide synthase; NO: Nitric oxide; ARG: Arginase; ASS: Argininosuccinate synthase; ASL: Argininosuccinate lyase.
Paper: L-Arginine/NO Pathway Metabolites in Colorectal Cancer: Relevance as Disease Biomarkers and Predictors of Adverse Clinical Outcomes Following Surgery. Iwona Bednarz-Misa, et al. J Clin Med. 2020 Jun;9(6):1782. PMC7355854, F1
Pathway figure: Simplified scheme of the L-arginine/nitric oxide (NO) pathway
